Biosynthesis of palmerolide D, palmerolide H in Candidatus Synoicihabitans palmerolidicus

Organism: Candidatus Synoicihabitans palmerolidicus (NCBI taxon 2818510)
Biosynthetic class: NRPS, Type I (release by macrolactonization); PKS, Trans-AT type I
Locus: JAGGDC010000008.1, positions 1955-77341
Annotation: completeness complete, quality questionable.

Compounds
- palmerolide D: SMILES C=C(C)C/C(C)=C\C(=O)N/C=C/C(C)=C/[C@@H](C)[C@H]1C/C(C)=C/C=C/CC[C@H](OC(N)=O)[C@@H](O)/C=C/[C@@H](O)CCC/C=C/C(=O)O1; bioactivity: cytotoxic, inhibitor; structure evidence: NMR; Mass spectrometry; database ids pubchem:54764675, chemspider:27025768, npatlas:NPA033524
- palmerolide H: C36H52N2O10S, 703.3000 Da; SMILES C=C(C)C/C(C)=C\C(=O)N/C=C/C(C)=C/[C@@H](C)[C@H]1C/C(C)=C/C=C/CC[C@H](OS(=O)(=O)O)/C=C\[C@@H](O)[C@@H](OC(N)=O)CCC/C=C/C(=O)O1; bioactivity: cytotoxic, inhibitor; structure evidence: NMR; Mass spectrometry; database ids npatlas:NPA033528

Truncated condensation domain proposed to serve as the termination domain.

Genes, in cluster order
- J6386_25615 (MCC5025956.1; 578 aa, - strand): hypothetical protein. predicted role: biosynthetic, additional; domains Carbam_trans_N
- J6386_25620 (MCC5025957.1; 121 aa, - strand): hypothetical protein
- J6386_25625 (MCC5025958.1; 121 aa, - strand): glycosyltransferase family 25 protein
- J6386_25630 (MCC5025959.1; 261 aa, - strand): enoyl-CoA hydratase/isomerase family protein. predicted role: biosynthetic, additional; domain order ECH
- J6386_25635 (MCC5025960.1; 254 aa, - strand): enoyl-CoA hydratase/isomerase family protein. predicted role: biosynthetic, additional; domain order ECH
- J6386_25640 (MCC5025961.1; 410 aa, - strand): hydroxymethylglutaryl-CoA synthase family protein. predicted role: biosynthetic, additional
- J6386_25645 (MCC5025962.1; 424 aa, - strand): hypothetical protein. predicted role: biosynthetic, additional; domain order PKS_KS(Iterative-KS)
- J6386_25650 (MCC5025963.1; 90 aa, - strand): hypothetical protein. predicted role: biosynthetic, additional; domain order PP-binding
- J6386_25655 (MCC5025964.1; 469 aa, - strand): PfaD family polyunsaturated fatty acid/polyketide biosynthesis protein. predicted role: biosynthetic, additional
- J6386_25660 (MCC5025965.1; 228 aa, - strand): 4'-phosphopantetheinyl transferase superfamily protein. predicted role: biosynthetic, additional
- J6386_25665 (MCC5025966.1; 89 aa, + strand): hypothetical protein
- J6386_25670 (MCC5025967.1; 76 aa, + strand): ABC transporter substrate-binding protein
- J6386_25675 (MCC5025968.1; 180 aa, + strand): ABC transporter substrate-binding protein
- J6386_25680 (MCC5025969.1; 280 aa, + strand): prohibitin family protein
- J6386_25685 (MCC5025970.1; 97 aa, + strand): hypothetical protein
- J6386_25690 (MCC5025971.1; 165 aa, + strand): hypothetical protein
- J6386_25695 (MCC5025972.1; 206 aa, + strand): ATP-binding cassette domain-containing protein. predicted role: transport
- J6386_25700 (MCC5025973.1; 83 aa, + strand): hypothetical protein
- J6386_25705 (MCC5025974.1; 185 aa, + strand): hypothetical protein
- J6386_25710 (MCC5025975.1; 280 aa, - strand): FAD-binding protein
- J6386_25715 (MCC5025976.1; 202 aa, - strand): hypothetical protein
- J6386_25720 (MCC5025977.1; 138 aa, - strand): NAD-dependent epimerase/dehydratase family protein. predicted role: biosynthetic, additional; domains RmlD_sub_bind, Polysacc_synt_2
- J6386_25725 (MCC5025978.1; 319 aa, - strand): acyltransferase domain-containing protein. predicted role: biosynthetic; domain order PKS_AT
- fabD (J6386_25730, MCC5025979.1; 271 aa, - strand): ACP S-malonyltransferase. predicted role: biosynthetic; domain order PKS_AT; EC 2.3.1.39
- J6386_25735 (MCC5025980.1; 6212 aa, - strand): SDR family NAD(P)-dependent oxidoreductase. predicted role: biosynthetic; domain order PKS_PP - PKS_KS(Trans-AT-KS) - Trans-AT_docking - PKS_DH2 - PKS_KR - PKS_PP - PKS_KS(Trans-AT-KS) - Trans-AT_docking - PKS_KR - PKS_PP - PKS_KS(Trans-AT-KS) - Trans-AT_docking - PKS_DH2 - PKS_KR - PP-binding - PKS_KS(Trans-AT-KS) - Trans-AT_docking - PKS_DH2 - PKS_KR - PKS_PP
- J6386_25740 (MCC5025981.1; 7310 aa, - strand): SDR family NAD(P)-dependent oxidoreductase. predicted role: biosynthetic; domain order PKS_KR - cMT - PKS_PP - PKS_KS(Trans-AT-KS) - PKS_DHt - PKS_KR - ACP - PKS_KS(Trans-AT-KS) - Trans-AT_docking - ECH - ACP_beta - PKS_KS(Trans-AT-KS) - PKS_DH - PKS_KR - PKS_PP - PKS_KS(Trans-AT-KS) - Trans-AT_docking - PKS_DH2 - PKS_KR - PP-binding - PKS_KS(Trans-AT-KS) - Trans-AT_docking - PKS_KR
- J6386_25745 (MCC5025982.1; 2654 aa, - strand): polyketide synthase dehydratase domain-containing protein. predicted role: biosynthetic; domain order PKS_PP - PKS_KS(Trans-AT-KS) - PKS_DH2 - cMT - PKS_PP - PKS_KS(Trans-AT-KS) - PKS_DH2
- J6386_25750 (MCC5025983.1; 2464 aa, - strand): amino acid adenylation domain-containing protein. predicted role: biosynthetic; domain order PKS_KS(Trans-AT-KS) - Trans-AT_docking - ACP - ACP_beta - ACP - PKS_KS(Trans-AT-KS) - Trans-AT_docking - ACP - Condensation_Starter - AMP-binding
- J6386_25755 (MCC5025984.1; 94 aa, - strand): hypothetical protein
- J6386_25760 (MCC5025985.1; 163 aa, - strand): DUF697 domain-containing protein
- J6386_25765 (MCC5025986.1; 194 aa, + strand): helix-turn-helix domain-containing protein

Assembly line
Module Unk01 on J6386_25750 (NRPS type1): adenylation selecting glycine [Structure-based inference [PMID 35004620]]

References: doi:10.1016/j.bmc.2011.06.004, doi:10.1128/mSphere.00759-21, doi:10.3389/fchem.2021.802574, PMID 32498449, PMID 23033173, PMID 18950228, PMID 17458968, PMID 16637618, PMID 35004620